# Gisadenafil besylate (USAN)
KEGG drug D09622

Properties:
* Formula: C23H33N7O5S. C6H6O3S
* Exact mass: 677.2302
* Mol weight: 677.80

Efficacy:
* Antidysuria, Phosphodiesterase V inhibitor

Targets:
* PDE5

Pathways of the targets:
* Purine metabolism (hsa00230)

Class:
* Cardiovascular agent
* DG01509  Phosphodiesterase V inhibitor

Classification:
* Drug groups > Cardiovascular agent > DG01509  Phosphodiesterase V inhibitor > DG01258  Gisadenafil
* Target-based classification of drugs > Enzymes > Hydrolases (EC3) > Phosphodiesterases > PDE5

Comment:
* Treatment of lower urinary tract symptoms associated with BPH
* Chemical structure group: DG01258

Cross-references:
* CAS: 334827-98-4
* PubChem: 124490362
* LigandBox: D09622
